perrhenate
Homo sapiens, Comparative Toxicogenomics Database, MeSH C015428

Interactions in context:
- dysidenin inhibits the reaction [SLC5A5 protein results in increased uptake of perrhenate analog] (PMID 12488351)
- perrhenate inhibits the reaction [SLC5A5 protein results in increased uptake of Sodium Iodide analog] (PMID 12488351)
- perrhenate inhibits the reaction [SLC5A5 protein results in increased uptake of Sodium Pertechnetate Tc 99m] (PMID 12488351)
- SLC5A5 protein results in increased uptake of perrhenate (PMID 15347726)
- SLC5A5 protein results in increased uptake of perrhenate analog (PMID 12488351)
- sodium bromide inhibits the reaction [SLC5A5 protein results in increased uptake of perrhenate analog] (PMID 12488351)
- sodium chlorate inhibits the reaction [SLC5A5 protein results in increased uptake of perrhenate analog] (PMID 12488351)
- Sodium Iodide inhibits the reaction [SLC5A5 protein results in increased uptake of perrhenate analog] (PMID 12488351)
- sodium perchlorate inhibits the reaction [SLC5A5 protein results in increased uptake of perrhenate analog] (PMID 12488351)
- sodium thiocyanate inhibits the reaction [SLC5A5 protein results in increased uptake of perrhenate analog] (PMID 12488351)
